Reaction: NAD+ + H2O + p-Tolualdehyde <-> NADH + H+ + Toluate (SABIO-RK)
MetaNetX Reaction: MNXR95031
MetaCyc Reaction: RXN-8582

Homo sapiens: aldehyde dehydrogenase (NAD+) (EC 1.2.1.3), ALDH2 (P05091). Source: Kinetics and Specificity of Human Liver Aldehyde Dehydrogenases toward Aliphatic, Aromatic, and Fused Polycyclic Aldehydes (PMID 8605195).
  - p-Tolualdehyde + H2O + NAD+ => Toluate + NADH + H+; tissue liver; pH 9.5, 25 °C; Km(p-Tolualdehyde) 1.7e-08 ± 4e-09 M, kcat 3 ± 0.6667 s^-1